Organism: Pseudomonas aeruginosa PAO1
Location: Periplasm
General function: Involved in hydrolase activity
Specific function: Hydrolyzes only long chain acyl thioesters (C12-C18). Specificity similar to chymotrypsin

Reactions:
Water + a palmitoleoyl-[acp]? => a holo-[acyl-carrier protein] + Hydrogen ion + Hexadecenoate (n-C16:1)

Metabolites:
1-Acyl-sn-glycero-3-phosphoethanolamine (N-C12:0); 1-Acyl-sn-glycero-3-phosphoethanolamine (N-C14:0); 1-Acyl-sn-glycero-3-phosphoethanolamine (N-C14:1); 1-Acyl-sn-glycero-3-phosphoethanolamine (N-C16:0); 1-Acyl-sn-glycero-3-phosphoethanolamine (N-C16:1); 1-Acyl-sn-glycero-3-phosphoethanolamine (N-C18:0); 1-Acyl-sn-glycero-3-phosphoethanolamine (N-C18:1); 1-Acyl-sn-glycero-3-phosphoglycerol (N-C12:0); 1-Acyl-sn-glycero-3-phosphoglycerol (N-C14:0); 1-Acyl-sn-glycero-3-phosphoglycerol (N-C14:1); 1-Acyl-sn-glycero-3-phosphoglycerol (N-C16:0); 1-Acyl-sn-glycero-3-phosphoglycerol (N-C16:1); 1-Acyl-sn-glycero-3-phosphoglycerol (N-C18:0); 1-Acyl-sn-glycero-3-phosphoglycerol (N-C18:1); 1-Dodecanoyl-sn-glycerol 3-phosphate; 1-Hexadec-9-enoyl-sn-glycerol 3-phosphate; 1-hexadecanoyl-sn-glycerol 3-phosphate; 1-Octadec-11-enoyl-sn-glycerol 3-phosphate; 1-Octadecanoyl-sn-glycerol 3-phosphate; 1-Tetradec-7-enoyl-sn-glycerol 3-phosphate; 1-Tetradecanoyl-sn-glycerol 3-phosphate; Dodecanoate (N-C12:0); Glycerol 3-phosphate; Glycerophosphocholine; Glycerophosphoglycerol; Glycerylphosphorylethanolamine; Hydrogen ion; Octadecanoate (N-C18:0); Octadecenoate (N-C18:1); Palmitic acid; tetradecanoate (n-C14:0); Tetradecenoate (N-C14:1); Vaccenic acid; Water

Gene Ontology:
Function: catalytic activity; hydrolase activity; hydrolase activity, acting on ester bonds; lipase activity
Process: lipid metabolic process; metabolic process; primary metabolic process

Protein: Acyl-CoA thioesterase I (tesA, PA2856); also called Lecithinase B, Lysophospholipase L1, Protease I